Organism: Pseudomonas aeruginosa PAO1
Location: Periplasmic
Specific function: electron carrier activity, heme binding, iron ion binding

Gene Ontology
Function: electron carrier activity; heme binding; iron ion binding

Protein: cytochrome c-551 precursor c551; cytochrome c8 (nirM, PA0518)